MNXR119435: reaction in the MetaNetX namespace

Reaction: CMP (MNXM1103302) + H(+) (MNXM1) + a phosphatidylethanolamine (MNXM734020) = ethanolamine (MNXM218) + a CDP-diacylglycerol (MNXM732254)
Mass and charge balanced.
Compounds:
- CMP (MNXM1103302; chebi:60377), C9H12N3O8P, charge -2, SMILES NC1=NC(=O)N([C@@H]2O[C@H](COP(=O)([O-])[O-])[C@@H](O)[C@H]2O)C=C1
- H(+) (MNXM1; mnx:PROTON), H, charge 1, SMILES [H+]
- a phosphatidylethanolamine (MNXM734020; metacycM:L-1-PHOSPHATIDYL-ETHANOLAMINE), C7H12NO8P*2, charge 0, SMILES [*]C(=O)OC[C@H](COP(=O)([O-])OCC[NH3+])OC([*])=O
- ethanolamine (MNXM218; chebi:57603), C2H8NO, charge 1, SMILES [NH3+]CCO
- a CDP-diacylglycerol (MNXM732254; metacycM:CDPDIACYLGLYCEROL), C14H17N3O15P2*2, charge -2, SMILES [*]C(=O)OC[C@H](COP(=O)([O-])OP(=O)([O-])OC[C@H]1O[C@@H](N2C=CC(N)=NC2=O)[C@H](O)[C@@H]1O)OC([*])=O

The same reaction in each source database:
- MetaCyc RXN-15544: a CDP-diacylglycerol + ethanolamine => a phosphatidylethanolamine + CMP + H+
